MNXR186870: reaction in the MetaNetX namespace

Reaction: 7-deoxyloganetate + Flavin + H2O = Reduced flavin + O2 + 7-deoxyloganetic aldehyde
Not balanced or not checked.
Compounds:
- 7-deoxyloganetate (MNXM10416; chebi:76846), C10H13O4, charge -1, SMILES C[C@H]1CC[C@@H]2C(C(=O)[O-])=CO[C@@H](O)[C@@H]21
- Flavin (MNXM729101; seedM:cpd11630), C12H9N4O2*, charge 0, SMILES [*]N1C2=CC(C)=C(C)C=C2N=C2C(=O)NC(=O)N=C21
- H2O (WATER; mnx:WATER), H2O, charge 0, SMILES [H]O[H]
- Reduced flavin (MNXM728242; seedM:cpd21035), C12H11N4O2*, charge 0, SMILES [*]N1C2=CC(C)=C(C)C=C2NC2C(=O)NC(=O)N=C21
- O2 (MNXM735438; chebi:15379), O2, charge 0, SMILES O=O
- 7-deoxyloganetic aldehyde (MNXM738963; chebi:141989), C10H14O3, charge 0, SMILES C[C@H]1CC[C@@H]2C(C=O)=CO[C@@H](O)[C@@H]21

The same reaction in each source database:
- ModelSEED rxn46426: O2 + Reduced flavin + (1R,4aS,7S,7aR)-1-hydroxy-7-methyl-1,4a,5,6,7,7a-hexahydrocyclopenta[c]pyran-4-carbaldehyde = H2O + 2 H+ + Flavin + 7-deoxyloganetate
